patulin biosynthetic gene cluster (FunBGCs FBGC00086)

Organism: Penicillium expansum NRRL 35695
Core enzymes: PR-PKS

Genes, in cluster order
- patH (AIG62144.1; 524 aa, -): cytochrome P450 monooxygenase PatH
- patG (AIG62133.1; 324 aa, -): decarboxylase PatG
- patF (AIG62137.1; 199 aa, -): hypothetical protein PatF
- patE (AIG62134.1; 628 aa, +): glucose-methanol-choline family oxidoreductase PatE
- patD (AIG62135.1; 340 aa, -): alcohol dehydrogenase PatD
- patC (AIG62136.1; 546 aa, -): major facilitator superfamily transporter PatC
- patB (AIG62138.1; 561 aa, +): carboxypeptidase PatB
- patA (AIG62139.1; 249 aa, -): acetate transporter PatA
- patM (AIG62140.1; 1394 aa, -): ABC transporter PatM
- patN (AIG62141.1; 259 aa, +): short-chain dehydrogenase/reductase PatN
- patO (AIG62142.1; 571 aa, +): FAD-linked oxidoreductase PatO
- patL (AIG62143.1; 799 aa, -): transcription factor PatL
- patI (AIG62145.1; 526 aa, -): cytochrome P450 monooxygenase PatI
- patJ (AIG62147.1; 326 aa, -): cupin domain-containing protein PatJ
- patK (AIG62146.1; 1776 aa, +): polyketide synthase PatK

References: PMID 25120234, doi:10.1016/j.ijfoodmicro.2014.07.028